EC 1.13.11.4: gentisate 1,2-dioxygenase (BRENDA) (part 1 of 4)
Synonyms: 2,5-dihydroxybenzoate dioxygenase, EC 1.13.1.4, EC 1.99.2.4, eGDO, GDO, GDO-II, gdoA, GDOsp, GenH, gentisate dioxygenase, gentisate oxygenase, gentisate-1,2-dioxygenase, gentisic acid oxidase, gtdA-2, hbzE, Nagl1, Nagl2, Nagl3, NarI, oxygenase, gentisate 1,2-di-, P25X gentisate 1,2-dioxygenase, P35X gentisate 1,2-dioxygenase, salicylate 1,2-dioxygenase, SDO
BRENDA pathways: 3-phenylpropionate degradation
KEGG pathways: Microbial metabolism in diverse environments; Tyrosine metabolism
MetaCyc pathways: 2,5-xylenol and 3,5-xylenol degradation; gentisate degradation I; gentisate degradation II; salicylate degradation IV

Protein:
- Klebsiella pneumoniae, Pseudomonas putida, Salmonella enterica subsp. enterica serovar Typhimurium, Moraxella osloensis, Comamonas testosteroni, Delftia acidovorans, Sphingomonas sp., Pseudomonas alcaligenes, Rhodococcus erythropolis, Pseudomonas alcaligenes NCIB 9867, Pseudomonas putida NCIB 9869, Pseudomonas alcaligenes P25X, Corynebacterium glutamicum, Corynebacterium glutamicum RES167, Haloarcula sp., Haloarcula sp. D1, Haloferax sp., Pseudomonas alcaligenes NCIMB 9867, Klebsiella pneumoniae M5a1, Ralstonia sp., Ralstonia sp. U2, Ralstonia solanacearum, Ralstonia solanacearum GMI 1000, Pseudaminobacter salicylatoxidans, Pseudaminobacter salicylatoxidans BN12, Ruegeria pomeroyi, Cupriavidus sp. SK-3, Rhizorhabdus dicambivorans, Rhizorhabdus dicambivorans Ndbn-20 [Jones 1990, Sugiyama 1960, Goetz 1990, Crawford 1975, Harpel 1990a, Harpel 1990b, Harpel 1990c, Wittich 1992, Suarez 1996, Chua 2001, Suemori 1993, Feng 1999, Yeo 2003, Shen 2005, Fairley 2006, Tan 2005, Luo 2006, Liu 2007a, Yeo 2007, Hintner 2001, Hintner 2004a, Matera 2008, Ferraroni 2013, Eppinger 2015, Adebusoye 2017]
- further papers [Li 2020, Aleshintsev 2019]
- D1227; Haloferax sp. [Fu 1998]
- PK1; Geobacillus stearothermophilus, Geobacillus stearothermophilus PK1 [Kiemer 1996]
- RW5; Sphingomonas sp., Sphingomonas sp. RW5 [Werwath 1998]
- recombinant; Pseudaminobacter salicylatoxidans, Pseudaminobacter salicylatoxidans BN12 [Matera 2006]
- strains C4, C5, and C6; Pseudomonas sp. [Swetha 2005]
- three nagl genes, nagI1, nagI2, and nagI3, the latter belongs to the third cluster; Polaromonas naphthalenivorans [Lee 2011]
- A0A127CMI7; Martelella sp. AD-3 [Huang 2015]
- Cgl3023 (Q8NLB9); Corynebacterium glutamicum, Corynebacterium glutamicum ATCC 13032 [Eppinger 2017]
- dbdB (Q75W71); Xanthobacter polyaromaticivorans, Xanthobacter polyaromaticivorans 127W [Hirano 2007]
- dbdB (Q75W71) (gene dbdB); Xanthobacter polyaromaticivorans, Xanthobacter polyaromaticivorans nov.127W [Hirano 2006]
- E7CYQ0 (gene narI); Rhodococcus sp., Rhodococcus sp. NCIMB 12038 [Liu 2010]
- gdoA (Q330M9); Haloferax sp. [Fu 1999]
- genH (Q0PES5) (gene genH); Rhodococcus opacus, Rhodococcus opacus R7 [Di Gennaro 2010]
- gtdA (Q8X655); Escherichia coli [Adams 2006]
- gtdA-2 (Q5LLB1) (DSS-3); Ruegeria pomeroyi [Liu 2007b, Chen 2008]
- nagI (Q3S4B6); Polaromonas naphthalenivorans [Jeon 2006]
- Q67FT0; Pseudaminobacter salicylatoxidans, Pseudaminobacter salicylatoxidans BN12 [Hintner 2004b]
- W5U174; Rhodococcus opacus, Rhodococcus opacus 1CP [Subbotina 2021]

Reaction and mechanism:
- 2,5-dihydroxybenzoate + O2 = maleylpyruvate (mechanism); Comamonas testosteroni, Delftia acidovorans [Harpel 1990b]

Natural substrates and products:
- GDO-II is strictly inducible by aromatic substrates such as 3-hydroxybenzoate and gentisate; Pseudomonas alcaligenes, Pseudomonas alcaligenes P25X [Yeo 2007]
- the salicylate 1,2-dioxygenase from Pseudaminobacter salicylatoxidans strain BN12 is a versatile gentisate 1,2-dioxygenase that converts both gentisate (2,5-dihydroxybenzoate) and various monohydroxylated substrates; Pseudaminobacter salicylatoxidans, Pseudaminobacter salicylatoxidans BN12 [Ferraroni 2013]
- 2,5-dihydroxybenzoate + O2 -> maleylpyruvate; Pseudomonas alcaligenes, Pseudomonas alcaligenes P25X, Rhodococcus opacus, Rhodococcus opacus R7, Rhodococcus sp., Rhodococcus sp. NCIMB 12038, Polaromonas naphthalenivorans, Ruegeria pomeroyi, Cupriavidus sp. SK-3, Martelella sp. AD-3, Rhodococcus opacus 1CP, Rhizorhabdus dicambivorans, Rhizorhabdus dicambivorans Ndbn-20 [Yeo 2003, Di Gennaro 2010, Liu 2010, Lee 2011, Eppinger 2015, Adebusoye 2017, Huang 2015, Subbotina 2021, Li 2020]
- 2,5-dihydroxybenzoate + O2 -> maleylpyruvate (the enzyme is highly specific for 2,5-dihydroxybenzoate); Corynebacterium glutamicum, Corynebacterium glutamicum ATCC 13032 [Eppinger 2017]
- 2,5-dihydroxybenzoate + O2 -> maleylpyruvate (the enzyme is involbved in the 3-phenylpropionic acid deg´radation pathway); Haloferax sp. [Fu 1999]
- 3-chlorogentisate + O2 -> 3-chloro-4-hydroxy-6-oxo-hepta-2,4-dienedioic acid; Rhizorhabdus dicambivorans, Rhizorhabdus dicambivorans Ndbn-20 [Li 2020]
- gentisate + O2 -> maleylpyruvate; Pseudaminobacter salicylatoxidans, Pseudaminobacter salicylatoxidans BN12 [Ferraroni 2013]
- salicylate + O2 -> ?; Pseudaminobacter salicylatoxidans [Ferraroni 2013]

Substrates and products:
- GDO-II is unable to utilize gentisate that is substituted at the carbon-4 position (i.e., 4-chloro- and 4-methylgentisate); Pseudomonas alcaligenes, Pseudomonas alcaligenes P25X [Yeo 2007]
- benzoate does not serve as substrate; Haloarcula sp., Haloarcula sp. D1 [Fairley 2006]
- broad substrate specificity; Moraxella osloensis, Delftia acidovorans [Crawford 1975, Harpel 1990c]
- methyl 2,5-dihydroxybenzoate, 1,4-benzoquinone, 2,5-dihydroxybenzaldehyde, 4,5-dihydroxy-1,3-benzene-disulphonic acid and 2,3,5,6-tetrachloro-1,4-benzenediol give no substrate activity; Escherichia coli [Adams 2006]
- no activity against catechol, benzoate, 5-methylsalicylate, 5-chlorosalicylate, and homogentisate; Xanthobacter polyaromaticivorans, Xanthobacter polyaromaticivorans 127W [Hirano 2007]
- no activity with 3,6-dichlorogentisate or 6-chlorogentisate; Rhizorhabdus dicambivorans, Rhizorhabdus dicambivorans Ndbn-20 [Li 2020]
- no activity with salicylate, 3-methylsalicylate, 4-methylsalicylate, 5-methylsalicylate, 3-bromosalicylate, 4-bromosalicylate, 5-iodosalicylate, and 1-hydroxy-2-naphthoate; Corynebacterium glutamicum, Corynebacterium glutamicum ATCC 13032 [Eppinger 2017]
- no activity with: 6-methylgentisate, 3,4-dimethylgentisate; Moraxella osloensis [Crawford 1975]
- the purified enzyme is able to convert various salicylates that carried methyl-, fluoro-, chloro-, bromo-, or iodo-substituents in the 3-, 4-, or 5-position, although in general with much lower specific activities than observed with 5-amino- or 5-hydroxysalicylate. No activity with 6-hydroxysalicylate, 5-carboxysalicylate, 5-sulfosalicylate, 5-nitrosalicylate, 3,5-dibromosalicylate, 3,5-diiodosalicylate, or 3,4-dihydroxysalicylate; Pseudaminobacter salicylatoxidans, Pseudaminobacter salicylatoxidans BN12 [Hintner 2004b]
- 1,4-dihydroxy-2-naphthoate + O2 -> ?; Comamonas testosteroni, Delftia acidovorans, Xanthobacter polyaromaticivorans, Xanthobacter polyaromaticivorans 127W [Harpel 1990a, Hirano 2007]
- 1-hydroxy-2-naphthoate + O2 -> ?; Pseudaminobacter salicylatoxidans, Pseudaminobacter salicylatoxidans BN12 [Hintner 2001, Ferraroni 2013]
- 1-hydroxy-2-naphthoate + O2 -> ? (weak activity); Xanthobacter polyaromaticivorans, Xanthobacter polyaromaticivorans 127W [Hirano 2007]
- 2,5-dihydroxybenzoate + O2 -> maleylpyruvate; Klebsiella pneumoniae, Klebsiella pneumoniae M5al, Klebsiella pneumoniae M5a1, Salmonella enterica subsp. enterica serovar Typhimurium, Moraxella osloensis, Comamonas testosteroni, Delftia acidovorans, Sphingomonas sp., Pseudomonas alcaligenes, Rhodococcus erythropolis, Haloferax sp., Geobacillus stearothermophilus, Geobacillus stearothermophilus PK1, Sphingomonas sp. RW5, Pseudomonas putida, Pseudomonas alcaligenes NCIB 9867, Pseudomonas putida NCIB 9869, Corynebacterium glutamicum, Corynebacterium glutamicum RES167, Xanthobacter polyaromaticivorans, Xanthobacter polyaromaticivorans 127W, Pseudomonas alcaligenes NCIMB 9867, Escherichia coli, Ralstonia solanacearum, Ralstonia solanacearum GMI 1000, Ruegeria pomeroyi [Jones 1990, Goetz 1990, Crawford 1975, Harpel 1990a, Harpel 1990b, Harpel 1990c, Wittich 1992, Suarez 1996, Chua 2001, Suemori 1993, Fu 1998, Kiemer 1996, Werwath 1998, Feng 1999, Shen 2005, Hirano 2007, Tan 2005, Adams 2006, Liu 2007a, Liu 2007b, Chen 2008, Fu 1999]
- 2,5-dihydroxybenzoate + O2 -> maleylpyruvate (i.e. gentisate); Pseudomonas alcaligenes, Pseudomonas alcaligenes P25X, Pseudaminobacter salicylatoxidans, Pseudaminobacter salicylatoxidans BN12 [Yeo 2007, Hintner 2004b]
- 2,5-dihydroxybenzoate + O2 -> maleylpyruvate (i.e. gentisic acid); Pseudomonas putida [Sugiyama 1960]
- 2,5-dihydroxybenzoate + O2 -> maleylpyruvate (narrow substrate specificity); Rhodococcus opacus, Rhodococcus opacus 1CP [Subbotina 2021]
- 2,5-dihydroxybenzoate + O2 => maleylpyruvate; Pseudomonas sp., Klebsiella pneumoniae, Ralstonia sp., Ralstonia sp. U2, Klebsiella pneumoniae M5a1 [Swetha 2005, Luo 2006]
- 2,5-xylenol + O2 -> ?; Pseudomonas alcaligenes, Pseudomonas alcaligenes P25X [Yeo 2003]
- 3,4-dichlorosalicylate + O2 -> ? (kcat/KM is less than 1% of the kcat/Km for gentisate); Pseudaminobacter salicylatoxidans, Pseudaminobacter salicylatoxidans BN12 [Hintner 2004a]
- 3,4-dimethylgentisate + O2 -> ?; Comamonas testosteroni, Delftia acidovorans [Harpel 1990a]
- 3,5-dibromosalicylate + O2 -> ? (kcat/KM is less than 1% of the kcat/Km for gentisate); Pseudaminobacter salicylatoxidans, Pseudaminobacter salicylatoxidans BN12 [Hintner 2004a]
- 3,6-dichlorogentisate + O2 -> ?; Sphingomonas sp., Sphingomonas sp. RW5 [Werwath 1998]
- 3-aminosalicylate + O2 -> (2E,4Z)-2-amino-6-oxohepta-2,4-dienoate; Pseudaminobacter salicylatoxidans [Hintner 2004b]
- 3-aminosalicylate + O2 -> ? (kcat/KM is less than 1% of the kcat/Km for gentisate); Pseudaminobacter salicylatoxidans, Pseudaminobacter salicylatoxidans BN12 [Hintner 2004a]
- 3-bromogentisate + O2 -> 3-bromo-4-hydroxy-6-oxo-hepta-2,4-dienedioic acid; Moraxella osloensis, Comamonas testosteroni, Delftia acidovorans, Pseudomonas putida, Pseudomonas alcaligenes, Pseudomonas alcaligenes NCIB 9867, Pseudomonas putida NCIB 9869 [Crawford 1975, Harpel 1990a, Feng 1999, Tan 2005]
- 3-bromogentisate + O2 -> 3-bromo-4-hydroxy-6-oxo-hepta-2,4-dienedioic acid (Vmax is 48.5% of Vmax for gentisate); Pseudomonas alcaligenes [Yeo 2007]
- 3-bromosalicylate + O2 -> (2E,4Z)-2-bromo-6-oxohepta-2,4-dienoate (low activity); Pseudaminobacter salicylatoxidans [Hintner 2004b]
- 3-bromosalicylate + O2 -> ? (kcat/KM is less than 1% of the kcat/Km for gentisate); Pseudaminobacter salicylatoxidans [Hintner 2004a]
- 3-chlorogentisate + O2 -> 3-chloro-4-hydroxy-6-oxo-hepta-2,4-dienedioic acid; Moraxella osloensis [Crawford 1975]
- 3-chlorosalicylate + O2 -> (2E,4Z)-2-chloro-6-oxohepta-2,4-dienoate (low activity); Pseudaminobacter salicylatoxidans [Hintner 2004b]
- 3-chlorosalicylate + O2 -> ? (kcat/KM is less than 1% of the kcat/Km for gentisate); Pseudaminobacter salicylatoxidans [Hintner 2004a]
- 3-ethylgentisate + O2 -> 3-ethyl-4-hydroxy-6-oxo-hepta-2,4-dienedioic acid; Moraxella osloensis, Comamonas testosteroni, Delftia acidovorans [Crawford 1975, Harpel 1990a]
- 3-ethylgentisate + O2 -> 3-ethyl-4-hydroxy-6-oxo-hepta-2,4-dienedioic acid (Vmax is 39.7% of Vmax for gentisate); Pseudomonas alcaligenes, Pseudomonas alcaligenes P25X [Yeo 2007]
- 3-fluorogentisate + O2 -> 3-fluoro-4-hydroxy-6-oxo-hepta-2,4-dienedioic acid; Moraxella osloensis, Comamonas testosteroni, Delftia acidovorans, Pseudomonas alcaligenes, Pseudomonas alcaligenes NCIMB 9867 [Crawford 1975, Harpel 1990a, Tan 2005]
- 3-fluorogentisate + O2 -> 3-fluoro-4-hydroxy-6-oxo-hepta-2,4-dienedioic acid (Vmax of recombinant enzyme is 20.5% higher compared to gentisate); Pseudomonas alcaligenes, Pseudomonas alcaligenes P25X [Yeo 2007]
- 3-hydroxybenzoate + O2 -> 3,4-dihydroxy-6-oxo-hepta-2,4-dienedioic acid; Corynebacterium glutamicum, Corynebacterium glutamicum RES167, Haloferax sp. [Shen 2005, Fairley 2006]
- 3-hydroxybenzoate + O2 -> 3,4-dihydroxy-6-oxo-hepta-2,4-dienedioic acid (main pathway); Delftia acidovorans [Harpel 1990a]
- 3-hydroxybenzoate + O2 -> 3,4-dihydroxy-6-oxo-hepta-2,4-dienedioic acid (minor pathway); Comamonas testosteroni [Harpel 1990a]
- 3-hydroxybenzoate + O2 -> ?; Pseudomonas alcaligenes, Pseudomonas alcaligenes P25X [Yeo 2003]
- 3-hydroxysalicylate + O2 -> (2E,4Z)-2-hydroxy-6-oxohepta-2,4-dienoate (low activity); Pseudaminobacter salicylatoxidans [Hintner 2004b]
- 3-hydroxysalicylate + O2 -> ? (kcat/KM is less than 1% of the kcat/Km for gentisate); Pseudaminobacter salicylatoxidans [Hintner 2004a]
- 3-isopropyl-gentisate + O2 -> 4-hydroxy-3-isopropyl-6-oxo-hepta-2,4-dienedioic acid; Pseudomonas putida, Pseudomonas alcaligenes, Pseudomonas alcaligenes NCIB 9867, Pseudomonas putida NCIB 9869 [Feng 1999]
- 3-isopropylgentisate + O2 -> 4-hydroxy-3-isopropyl-6-oxo-hepta-2,4-dienedioic acid; Comamonas testosteroni, Delftia acidovorans, Pseudomonas alcaligenes [Harpel 1990a, Tan 2005]
- 3-isopropylgentisate + O2 -> 4-hydroxy-3-isopropyl-6-oxo-hepta-2,4-dienedioic acid (Vmax is 57.1% of Vmax for gentisate); Pseudomonas alcaligenes [Yeo 2007]
- 3-methylgentisate + O2 -> 3-methyl-4-hydroxy-6-oxo-hepta-2,4-dienedioic acid (Vmax is 10.1% of Vmax for gentisate); Pseudomonas alcaligenes [Yeo 2007]
- 3-methylgentisate + O2 -> 4-hydroxy-3-methyl-6-oxo-hepta-2,4-dienedioic acid; Moraxella osloensis, Comamonas testosteroni, Delftia acidovorans, Pseudomonas putida, Pseudomonas alcaligenes, Pseudomonas alcaligenes NCIB 9867, Pseudomonas putida NCIB 9869, Pseudomonas alcaligenes NCIMB 9867 [Crawford 1975, Harpel 1990a, Feng 1999, Tan 2005]
- 3-methylsalicylate + O2 -> (2Z,4Z)-2-methyl-6-oxohepta-2,4-dienoate (low activity); Pseudaminobacter salicylatoxidans [Hintner 2004b]
- 3-methylsalicylate + O2 -> ? (kcat/KM is less than 1% of the kcat/Km for gentisate); Pseudaminobacter salicylatoxidans [Hintner 2004a]
- 3-O-methylgentisate + O2 -> ?; Comamonas testosteroni, Delftia acidovorans [Harpel 1990a]
- 4-aminosalicylate + O2 -> (2Z,4E)-3-amino-6-oxohepta-2,4-dienoate; Pseudaminobacter salicylatoxidans [Hintner 2004b]
- 4-bromosalicylate + O2 -> ? (kcat/KM is less than 1% of the kcat/Km for gentisate); Pseudaminobacter salicylatoxidans [Hintner 2004a]
- 4-chlorogentisate + O2 -> 2-chloro-4-hydroxy-6-oxo-hepta-2,4-dienedioic acid; Moraxella osloensis, Comamonas testosteroni, Delftia acidovorans, Pseudomonas alcaligenes, Pseudomonas alcaligenes NCIMB 9867 [Crawford 1975, Harpel 1990a, Tan 2005]
- 4-chlorosalicylate + O2 -> (2Z,4E)-3-chloro-6-oxohepta-2,4-dienoate (low activity); Pseudaminobacter salicylatoxidans [Hintner 2004b]
- 4-chlorosalicylate + O2 -> ? (kcat/KM is less than 1% of the kcat/Km for gentisate); Pseudaminobacter salicylatoxidans [Hintner 2004a]
- 4-fluorogentisate + O2 -> 2-fluoro-4-hydroxy-6-oxo-hepta-2,4-dienedioic acid; Moraxella osloensis, Comamonas testosteroni, Delftia acidovorans [Crawford 1975, Harpel 1990a]
- 4-hydroxybenzoate + O2 -> ?; Haloarcula sp., Haloarcula sp. D1 [Fairley 2006]
- 4-hydroxysalicylate + O2 -> (2Z,4E)-3-hydroxy-6-oxohepta-2,4-dienoate (low activity); Pseudaminobacter salicylatoxidans [Hintner 2004b]
- 4-hydroxysalicylate + O2 -> ? (kcat/KM is less than 1% of the kcat/Km for gentisate); Pseudaminobacter salicylatoxidans [Hintner 2004a]
- 4-isopropylgentisate + O2 -> 4-hydroxy-2-isopropyl-6-oxo-hepta-2,4-dienedioic acid; Comamonas testosteroni, Delftia acidovorans [Harpel 1990a]
- 4-methylgentisate + O2 -> 4-hydroxy-2-methyl-6-oxo-hepta-2,4-dienedioic acid; Moraxella osloensis, Comamonas testosteroni, Delftia acidovorans, Pseudomonas alcaligenes, Pseudomonas alcaligenes NCIMB 9867 [Crawford 1975, Harpel 1990a, Tan 2005]
- 4-methylsalicylate + O2 -> (2Z,4Z)-3-methyl-6-oxohepta-2,4-dienoate (low activity); Pseudaminobacter salicylatoxidans [Hintner 2004b]
- 4-methylsalicylate + O2 -> ? (kcat/KM is less than 1% of the kcat/Km for gentisate); Pseudaminobacter salicylatoxidans [Hintner 2004a]
- 4-O-methylgentisate + O2 -> ?; Comamonas testosteroni, Delftia acidovorans [Harpel 1990a]
- 5-aminosalicylate + O2 -> (2Z,4E)-4-amino-6-oxohepta-2,4-dienedioate; Pseudaminobacter salicylatoxidans, Pseudaminobacter salicylatoxidans BN12 [Hintner 2004b]
- 5-aminosalicylate + O2 -> ?; Pseudaminobacter salicylatoxidans, Pseudaminobacter salicylatoxidans BN12, Corynebacterium glutamicum, Corynebacterium glutamicum ATCC 13032 [Ferraroni 2013, Eppinger 2017]
- 5-aminosalicylate + O2 -> ? (a gentisate 1,2-dioxygenase with an extremely relaxed substrate specificity is responsible for the unusual oxidation of salicylate by Pseudoaminobacter salicylatoxidans BN12. Relative activities with salicylate, 5-aminosalicylate, 1-hydroxy-2-naphthoate, and gentisate with both preparations are about 1:10:40:120); Pseudaminobacter salicylatoxidans, Pseudaminobacter salicylatoxidans BN12 [Hintner 2001]
- 5-aminosalicylate + O2 -> ? (kcat/KM is less than 1% of the kcat/Km for gentisate); Pseudaminobacter salicylatoxidans, Pseudaminobacter salicylatoxidans BN12 [Hintner 2004a]
- 5-aminosalicylate + O2 -> ? (partly preferred substrate); Xanthobacter polyaromaticivorans, Xanthobacter polyaromaticivorans 127W [Hirano 2007]
- 5-bromosalicylate + O2 -> ? (kcat/KM is less than 1% of the kcat/Km for gentisate); Pseudaminobacter salicylatoxidans [Hintner 2004a]
- 5-chlorosalicylate + O2 -> (2Z,4E)-4-chloro-6-oxohepta-2,4-dienoate (low activity); Pseudaminobacter salicylatoxidans [Hintner 2004b]
- 5-chlorosalicylate + O2 -> ? (kcat/KM is less than 1% of the kcat/Km for gentisate); Pseudaminobacter salicylatoxidans [Hintner 2004a]
- 5-fluorosalicylate + O2 -> (2Z,4E)-4-fluoro-6-oxohepta-2,4-dienoate (low activity); Pseudaminobacter salicylatoxidans [Hintner 2004b]
- 5-fluorosalicylate + O2 -> ?; Pseudaminobacter salicylatoxidans, Pseudaminobacter salicylatoxidans BN12, Corynebacterium glutamicum, Corynebacterium glutamicum ATCC 13032 [Ferraroni 2013, Eppinger 2017]
- 5-fluorosalicylate + O2 -> ? (kcat/KM is 1.4% of the kcat/Km for gentisate); Pseudaminobacter salicylatoxidans [Hintner 2004a]
- 5-methylsalicylate + O2 -> (2Z,4Z)-4-methyl-6-oxohepta-2,4-dienoate (low activity); Pseudaminobacter salicylatoxidans [Hintner 2004b]
- 5-methylsalicylate + O2 -> ?; Pseudaminobacter salicylatoxidans [Ferraroni 2013]
- 5-methylsalicylate + O2 -> ? (kcat/KM is 1.5% of the kcat/Km for gentisate); Pseudaminobacter salicylatoxidans [Hintner 2004a]
- benzoate + O2 -> 3-hydroxy-6-oxoheptadienoic acid; Haloferax sp. [Fairley 2006]
- cinnamate + O2 -> ?; Haloferax sp. [Fairley 2006]
- gentisate + O2 -> ?; Pseudomonas alcaligenes, Pseudomonas alcaligenes P25X, Corynebacterium glutamicum, Corynebacterium glutamicum RES167, Pseudaminobacter salicylatoxidans, Pseudaminobacter salicylatoxidans BN12 [Yeo 2003, Shen 2005, Hintner 2004b]
- gentisate + O2 -> maleylpyruvate; Pseudomonas putida, Pseudomonas alcaligenes, Pseudomonas alcaligenes NCIB 9867, Pseudomonas putida NCIB 9869 [Feng 1999]
- gentisate + O2 -> maleylpyruvate (gentisate 1,2-dioxygenase with an extraordinary substrate range. Relative activities with salicylate, 5-aminosalicylate, 1-hydroxy-2-naphthoate, and gentisate with both preparations are about 1:10:40:120); Pseudaminobacter salicylatoxidans, Pseudaminobacter salicylatoxidans BN12 [Hintner 2001]
- gentisate + O2 -> maleylpyruvate (preferred substrate); Pseudaminobacter salicylatoxidans, Pseudaminobacter salicylatoxidans BN12 [Hintner 2004a]
- lactate + O2 -> ?; Pseudomonas alcaligenes, Pseudomonas alcaligenes P25X [Yeo 2003]
- phenylpropionate + O2 -> ?; Haloferax sp. [Fairley 2006]
- salicylate + O2 -> 2-oxohepta-3,5-dienedioic acid; Pseudaminobacter salicylatoxidans, Pseudaminobacter salicylatoxidans BN12 [Matera 2008, Hintner 2004b]
- salicylate + O2 -> 2-oxohepta-3,5-dienedioic acid (a gentisate 1,2-dioxygenase with an extremely relaxed substrate specificity is responsible for the unusual oxidation of salicylate by Pseudoaminobacter salicylatoxidans BN12. Relative activities with salicylate, 5-aminosalicylate, 1-hydroxy-2-naphthoate, and gentisate with both preparations are about 1:10:40:120); Pseudaminobacter salicylatoxidans, Pseudaminobacter salicylatoxidans BN12 [Hintner 2001]
- salicylate + O2 -> 2-oxohepta-3,5-dienedioic acid (kcat/KM is 6.6% of the kcat/Km for gentisate); Pseudaminobacter salicylatoxidans [Hintner 2004a]

Metals and ions:
- Ca2+, Ni2+, Mg2+, and Zn2+ have no impact on enzyme activity; Martelella sp. AD-3 [Huang 2015]
- K+, Na+, and Ca2+, do not stimulate the activity; Pseudomonas putida [Feng 1999]
- no stimulating effect; Haloferax sp. [Fu 1999]
- Cu2+ (activates); Martelella sp. AD-3 [Huang 2015]
- Fe2+ (0.05-0.1 mM, 160% increase in activity); Pseudomonas alcaligenes [Yeo 2007]
- Fe2+ (1 mM, enhances activity); Rhizorhabdus dicambivorans [Li 2020]
- Fe2+ (activates); Martelella sp. AD-3 [Huang 2015]
- Fe2+ (catalytically active Fe(II) ion); Pseudaminobacter salicylatoxidans [Ferraroni 2013]
- Fe2+ (contains 1 mol iron per subunit, in the presence of 2 mM Fe2+ activity is increased by 115%); Escherichia coli [Adams 2006]
- Fe2+ (contains ferrous iron); Ruegeria pomeroyi [Eppinger 2015]
- Fe2+ (purified GDO proteins NagI2 and NagI3 are highly unstable in phosphate buffer without ferrous ions); Polaromonas naphthalenivorans [Lee 2011]
- Fe2+ (required); Ruegeria pomeroyi [Liu 2007b]
- Fe2+ (strongly stimulated by 0.1 mM Fe2+); Pseudomonas putida, Pseudomonas alcaligenes [Feng 1999]
- Fe2+ (the catalytic center contains a mononuclear iron(II) ion coordinated to three histidine residues (His119, His121, and His160), located within the N-terminal domain in a solvent-accessible pocket); Pseudaminobacter salicylatoxidans [Matera 2008]
- Fe2+ (two ferrous centers are located in its two homologous cupin domains, respectively. The N-terminal Fe2+-binding site is essential for the enzyme activity but dispensable for the protein overall tertiary structure); Ruegeria pomeroyi [Chen 2008]
- Fe3+ (1 mM, enhances activity); Rhizorhabdus dicambivorans [Li 2020]
- Iron; Pseudomonas putida [Sugiyama 1960]
- Iron ((alphaFe)4 structure); Comamonas testosteroni, Delftia acidovorans [Harpel 1990a]
- Iron (1.3-3.2 mol Fe2+ per subunit); Delftia acidovorans [Harpel 1990a]
- Iron (1.9-3.9 mol Fe2+ per subunit); Comamonas testosteroni [Harpel 1990a]
- Iron (Fe2+, 0.9-1 atom per subunit); Klebsiella pneumoniae [Suarez 1996]
- Iron (active site Fe2+); Comamonas testosteroni, Delftia acidovorans [Harpel 1990b]
- Iron (ferrous ion specifically functions in the formation of the active tetramer structure, the enzyme contains 0.98 mol iron per mol subunit); Xanthobacter polyaromaticivorans [Hirano 2007]
- KCl (optimal salt concentration is 2 M KCl or NaCl); Haloferax sp. [Fu 1999]
- Mn2+ (activates); Martelella sp. AD-3 [Huang 2015]
- Na+ (1 mM, enhances activity); Rhizorhabdus dicambivorans [Li 2020]
- NaCl (optimal salt concentration is 2 M KCl or NaCl); Haloferax sp. [Fu 1999]

References:
[Jones 1990] Jones, D.C.N.; Cooper, R.A. Catabolism of 3-hydroxybenzoate by the gentisate pathway in Klebsiella pneumoniae M5a1 (1990), Arch. Microbiol., 154, 489-495.
[Sugiyama 1960] Sugiyama, S.; Yano, K.; Komagata, K.; Arima, K. Metabolism of aromatic compounds by microbes: Part VII. Gentisic acid oxidase (1960), Bull. Agric. Chem. Soc. Jpn, 24, 243-248.
[Goetz 1990] Goetz, F.E.; Joo, J. Gentisate dioxygenase activity in immobilized cell-free exracts prepared from salmonella typhimurium (1990), Biotechnol. Tech., 4, 113-116.
[Crawford 1975] Crawford, R.I.; Hutton, S.W.; Chapman, P.J. Purification and properties of gentisate 1,2-dioxygenase from Moraxella osloensis (1975), J. Bacteriol., 121, 794-799.
[Harpel 1990a] Harpel, M.R.; Lipscomb, J.D. Gentisate 1,2-dioxygenase from pseudomonas. Purification, characterization, and comparison of the enzymes from Pseudomonas testosteroni and Pseudomonas acidovorans (1990), J. Biol. Chem., 265, 6301-6311.
[Harpel 1990b] Harpel, M.R.; Lipscomb, J.D. Gentisate 1,2-dioxygenase from Pseudomonas. Substrate coordination to active site Fe2+ and mechanism of turnover (1990), J. Biol. Chem., 265, 22187-22196.
[Harpel 1990c] Harpel, M.R.; Lipscomb, J.D. Gentisate 1,2-dioxygenase from Pseudomonas acidovorans (1990), Methods Enzymol., 188, 101-107.
[Wittich 1992] Wittich, R.M.; Wilkes, H.; Sinnwell, V.; Francke, W.; Fortnagel, P. Metabolism of dibenzo-p-dioxin by Sphingomonas sp. strain RW1 (1992), Appl. Environ. Microbiol., 58, 1005-1010.
[Suarez 1996] Suarez, M.; Ferrer, E.; Martin, M. Purification and biochemical characterization of gentisate 1,2-dioxygenase from Klebsiella pneumoniae M5a1 (1996), FEMS Microbiol. Lett., 143, 89-95.
[Chua 2001] Chua, C.H.; Feng, Y.; Yeo, C.C.; Khoo, H.E.; Poh, C.L. Identification of amino acid residues essential for catalytic activity of gentisate 1,2-dioxygenase from Pseudomonas alcaligenes NCIB 9867 (2001), FEMS Microbiol. Lett., 204, 141-146.
[Suemori 1993] Suemori, A.; Kurane, R.; Tomizuka, N. Purification and properties of gentisate 1,2-dioxygenase from Rhodococcus erythropolis S-1 (1993), Biosci. Biotechnol. Biochem., 57, 1781-1783.
[Fu 1998] Fu, W.; Oriel, P. Gentisate 1,2-dioxygenase from Haloferax sp. D1227 (1998), Extremophiles, 2, 439-446.
[Kiemer 1996] Kiemer, P.; Tshisuaka, B.; Fetzner, S.; Lingens, F. Degradation of benzoate via benzoyl-coenzyme A and gentisate by Bacillus stearothermophilus PK1, and purification of gentisate 1,2-dioxygenase (1996), Biol. Fertil. Soils, 23, 307-313.
[Werwath 1998] Werwath, J.; Arfmann, H.A.; Pieper, D.H.; Timmis, K.N.; Wittich, R.M. Biochemical and genetic characterization of a gentisate 1,2-dioxygenase from Sphingomonas sp. strain RW5 (1998), J. Bacteriol., 180, 4171-4176.
[Feng 1999] Feng, Y.; Khoo, H.E.; Poh, C.L. Purification and characterization of gentisate 1,2-dioxygenases from Pseudomonas alcaligenes NCIB 9867 and Pseudomonas putida NCIB 9869 (1999), Appl. Environ. Microbiol., 65, 946-950.
[Yeo 2003] Yeo, C.C.; Wong, M.V.; Feng, Y.; Song, K.P.; Poh, C.L. Molecular characterization of an inducible gentisate 1,2-dioxygenase gene, xlnE, from Pseudomonas alcaligenes NCIMB 9867 (2003), Gene, 312, 239-248.
[Shen 2005] Shen, X.H.; Jiang, C.Y.; Huang, Y.; Liu, Z.P.; Liu, S.J. Functional identification of novel genes involved in the glutathione-independent gentisate pathway in Corynebacterium glutamicum (2005), Appl. Environ. Microbiol., 71, 3442-3452.
[Swetha 2005] Swetha, V.P.; Phale, P.S. Metabolism of carbaryl via 1,2-dihydroxynaphthalene by soil isolates Pseudomonas sp. strains C4, C5, and C6 (2005), Appl. Environ. Microbiol., 71, 5951-5956.
[Jeon 2006] Jeon, C.O.; Park, M.; Ro, H.S.; Park, W.; Madsen, E.L. The naphthalene catabolic (nag) genes of Polaromonas naphthalenivorans CJ2: evolutionary implications for two gene clusters and novel regulatory control (2006), Appl. Environ. Microbiol., 72, 1086-1095.
[Fairley 2006] Fairley, D.J.; Wang, G.; Rensing, C.; Pepper, I.L.; Larkin, M.J. Expression of gentisate 1,2-dioxygenase (gdoA) genes involved in aromatic degradation in two haloarchaeal genera (2006), Appl. Microbiol. Biotechnol., 73, 691-695.
[Hirano 2007] Hirano, S.; Morikawa, M.; Takano, K.; Imanaka, T.; Kanaya, S. Gentisate 1,2-dioxygenase from Xanthobacter polyaromaticivorans 127W (2007), Biosci. Biotechnol. Biochem., 71, 192-199.
[Tan 2005] Tan, C.L.; Yeo, C.C.; Khoo, H.E.; Poh, C.L. Replacement of tyrosine 181 by phenylalanine in gentisate 1,2-dioxygenase I from Pseudomonas alcaligenes NCIMB 9867 enhances catalytic activities (2005), J. Bacteriol., 187, 7543-7545.
[Luo 2006] Luo, S.; Liu, D.Q.; Liu, H.; Zhou, N.Y. Site-directed mutagenesis of gentisate 1,2-dioxygenases from Klebsiella pneumoniae M5a1 and Ralstonia sp. strain U2 (2006), Microbiol. Res., 161, 138-144.
[Adams 2006] Adams, M.A.; Singh, V.K.; Keller, B.O.; Jia, Z. Structural and biochemical characterization of gentisate 1,2-dioxygenase from Escherichia coli O157:H7 (2006), Mol. Microbiol., 61, 1469-1484.
[Liu 2007a] Liu, D.; Zhu, S.; Ni, J. Purification and characterization of a gentisate 1,2-dioxygenase from Ralstonia solanacearum GMI 1000 (2007), Ann. Microbiol., 57, 307-312.
[Liu 2007b] Liu, D.; Zhu, T.; Fan, L.; Quan, J.; Guo, H.; Ni, J. Identification of a novel gentisate 1,2-dioxygenase from Silicibacter pomeroyi (2007), Biotechnol. Lett., 29, 1529-1535.
[Chen 2008] Chen, J.; Li, W.; Wang, M.; Zhu, G.; Liu, D.; Sun, F.; Hao, N.; Li, X.; Rao, Z.; Zhang, X.C. Crystal structure and mutagenic analysis of GDOsp, a gentisate 1,2-dioxygenase from Silicibacter pomeroyi (2008), Protein Sci., 17, 1362-1373.
[Yeo 2007] Yeo, C.C.; Tan, C.L.; Gao, X.; Zhao, B.; Poh, C.L. Characterization of hbzE-encoded gentisate 1,2-dioxygenase from Pseudomonas alcaligenes NCIMB 9867 (2007), Res. Microbiol., 158, 608-616.
[Matera 2006] Matera, I.; Ferraroni, M.; Bürger, S.; Stolz, A.; Briganti, F. Preliminary crystallographic analysis of salicylate 1,2-dioxygenase from Pseudaminobacter salicylatoxidans (2006), Acta Crystallogr. Sect. F, 62, 553-555.
[Hintner 2001] Hintner, J.P.; Lechner, C.; Riegert, U.; Kuhm, A.E.; Storm, T.; Reemtsma, T.; Stolz, A. Direct ring fission of salicylate by a salicylate 1,2-dioxygenase activity from Pseudaminobacter salicylatoxidans (2001), J. Bacteriol., 183, 6936-6942.
[Hintner 2004a] Hintner, J.P.; Reemtsma, T.; Stolz, A. Biochemical and molecular characterization of a ring fission dioxygenase with the ability to oxidize (substituted) salicylate(s) from Pseudaminobacter salicylatoxidans (2004), J. Biol. Chem., 279, 37250-37260.
[Matera 2008] Matera, I.; Ferraroni, M.; Bürger, S.; Scozzafava, A.; Stolz, A.; Briganti, F. Salicylate 1,2-dioxygenase from Pseudaminobacter salicylatoxidans: crystal structure of a peculiar ring-cleaving dioxygenase (2008), J. Mol. Biol., 380, 856-868.
[Hirano 2006] Hirano, S.; Haruki, M.; Takano, K.; Imanaka, T.; Morikawa, M.; Kanaya, S. Gene cloning and in vivo characterization of a dibenzothiophene dioxygenase from Xanthobacter polyaromaticivorans (2006), Appl. Microbiol. Biotechnol., 69, 672-681.
[Di Gennaro 2010] Di Gennaro, P.; Terreni, P.; Masi, G.; Botti, S.; De Ferra, F.; Bestetti, G. Identification and characterization of genes involved in naphthalene degradation in Rhodococcus opacus R7 (2010), Appl. Microbiol. Biotechnol., 87, 297-308.
[Liu 2010] Liu, T.T.; Xu, Y.; Liu, H.; Luo, S.; Yin, Y.J.; Liu, S.J.; Zhou, N.Y. Functional characterization of a gene cluster involved in gentisate catabolism in Rhodococcus sp. strain NCIMB 12038 (2010), Appl. Microbiol. Biotechnol., 90, 671-678.
[Ferraroni 2013] Ferraroni, M.; Matera, I.; Buerger, S.; Reichert, S.; Steimer, L.; Scozzafava, A.; Stolz, A.; Briganti, F. The salicylate 1,2-dioxygenase as a model for a conventional gentisate 1,2-dioxygenase: crystal structures of the G106A mutant and its adducts with gentisate and salicylate (2013), FEBS J., 280, 1643-1652.
[Lee 2011] Lee, H.J.; Kim, J.M.; Lee, S.H.; Park, M.; Lee, K.; Madsen, E.L.; Jeon, C.O. Gentisate 1,2-dioxygenase, in the third naphthalene catabolic gene cluster of Polaromonas naphthalenivorans CJ2, has a role in naphthalene degradation (2011), Microbiology, 157, 2891-2903.
[Fu 1999] Fu, W.; Oriel, P. Degradation of 3-phenylpropionic acid by Haloferax sp. D1227 (1999), Extremophiles, 3, 45-53.
[Eppinger 2015] Eppinger, E.; Ferraroni, M.; Buerger, S.; Steimer, L.; Peng, G.; Briganti, F.; Stolz, A. Function of different amino acid residues in the reaction mechanism of gentisate 1,2-dioxygenases deduced from the analysis of mutants of the salicylate 1,2-dioxygenase from Pseudaminobacter salicylatoxidans (2015), Biochim. Biophys. Acta, 1854, 1425-1437 .
[Adebusoye 2017] Adebusoye, S.A. Biological degradation of 4-chlorobenzoic acid by a PCB-metabolizing bacterium through a pathway not involving (chloro)catechol (2017), Biodegradation, 28, 37-51 .
[Eppinger 2017] Eppinger, E.; Stolz, A. Expansion of the substrate range of the gentisate 1,2-dioxygenase from Corynebacterium glutamicum for the conversion of monohydroxylated benzoates (2017), Protein Eng. Des. Sel., 30, 57-65 .
[Huang 2015] Huang, L.; Hu, H.; Tang, H.; Liu, Y.; Xu, P.; Shi, J.; Lin, K.; Luo, Q.; Cui, C. Identification and characterization of a novel gentisate 1,2-dioxygenase gene from a halophilic Martelella strain (2015), Sci. Rep., 5, 14307 .
[Hintner 2004b] Hintner, J.P.; Reemtsma, T.; Stolz, A. Biochemical and molecular characterization of a ring fission dioxygenase with the ability to oxidize (substituted) salicylate(s) from Pseudaminobacter salicylatoxidans (2004), J. Biol. Chem., 279, 37250-37260 .
[Subbotina 2021] Subbotina, N.M.; Chernykh, A.M.; Taranov, A.I.; Shebanova, A.D.; Moiseeva, O.V.; Ferraroni, M.; Kolomytseva, M.P. Gentisate 1,2-dioxygenase from the gram-positive bacteria Rhodococcus opacus 1CP Identical active sites vs. different substrate selectivities (2021), Biochimie, 180, 90-103 .
[Li 2020] Li, N.; Peng, Q.; Yao, L.; He, Q.; Qiu, J.; Cao, H.; He, J.; Niu, Q.; Lu, Y.; Hui, F. Roles of the gentisate 1,2-dioxygenases DsmD and GtdA in the catabolism of the herbicide Dicamba in Rhizorhabdus dicambivorans Ndbn-20 (2020), J. Agric. Food Chem., 68, 9287-9298 .
[Aleshintsev 2019] Aleshintsev, A.; Eppinger, E.; Groening, J.A.D.; Stolz, A.; Gupta, R. Substrate promiscuity and active site differences in gentisate 1,2-dioxygenases electron paramagnetic resonance study (2019), J. Biol. Inorg. Chem., 24, 287-296 .